Relations of Homo sapiens HNRNPU in PhosphoSitePlus, through Pathway Commons

HNRNPU has its phosphorylation controlled by AURKB [PMID 17287340, 20068231, 21406692, 21712546, 21857030, 22617229 and 6 more]; PLK1 [PMID 18220336, 18452278, 18669648, 19276368, 19351595, 19415658 and 37 more]; PRKDC [PMID 18220336, 18452278, 18669648, 19276368, 19351595, 19415658 and 37 more].